SynGO synapse annotation of Rpl7a
Organism: Mus musculus
Type: Gene Ontology causal activity model
Rationale: 14/5/2018 Pim rule: NAS_CPLX_1 rationale: Polyribosomes are present in dendritic spines (PMID:12165474, electron microscopy). RL7A is a generally accepted constituent of the ribosome. No functions of RL7A are known independent from the ribosomal complex. Inference to term 'ribosome (GO:0005840)' part_of 'postsynapse (GO:0098794)' is trivial. C_ref CC: PMID:12165474 (dendritic spine head) P_inf CC: SynGO ID #629 P_inf CC additional: - Bayes et al.(2012), PMID:23071613, TableS1, prep:psd - Collins et al.(2006), PMID:16635246, consensus, prep:psd - Distler et al.(2014), PMID:25211037, Table S1, prep:synapse Complex membership: RL7A protein is a fixed member of the 60S ribosomal subunit complex. - Shown in crystal structure (PMID:28138070, see Fig.1, name: eL8) - GO annotations to 'structural constituent of ribosome' (ISO and IEA). Experimental description: Briefly adult mouse brains (2-16 months, 20 animals, 10 g wet weight) were homogenized ... p. 915

Annotated activities:
1. activity of Rpl7a [PMID 16452087]
   occurs in: ribosome (part of postsynapse) [PMID 16452087]

Gene products: Rpl7a